Organism: Homo sapiens

Regulation collected from pathway and interaction resources:
- SMARCA4 (SWI/SNF-related matrix-associated actin-dependent regulator of chromatin subfamily A member 4) regulates transcription of [this gene product] [PAZAR; PMID 19505939]

Intercellular roles and location: intracellular

Target: CCDC27
Identifier: Q2M243
Protein name: Coiled-coil domain-containing protein 27